RHEA:76419: 2-hydroxymethyl-3-pentylphenol + reduced [NADPH--hemoprotein reductase] + O2 = (8S)-annullatin E + oxidized [NADPH--hemoprotein reductase] + H2O + H(+)

Left side:
- 2-hydroxymethyl-3-pentylphenol: CHEBI:195220; formula C12H18O2, charge 0; SMILES CCCCCc1cccc(O)c1CO
- reduced [NADPH--hemoprotein reductase]: GENERIC:11964; reactive part FMNH2 (CHEBI:57618)
- O2 [dioxygen]: CHEBI:15379; formula O2, charge 0; SMILES O=O
Right side:
- (8S)-annullatin E: CHEBI:195221; formula C12H18O3, charge 0; SMILES CCCC[C@H](O)c1cccc(O)c1CO
- oxidized [NADPH--hemoprotein reductase]: GENERIC:11965; reactive part FMN (CHEBI:58210)
- H2O [water]: CHEBI:15377; formula H2O, charge 0; SMILES O
- H(+) [hydron]: CHEBI:15378; formula H, charge 1; SMILES [H+]
Reaction SMILES (left to right): CCCCCC1=C(CO)C(O)=CC=C1.CC1=C(C)C=C2C(=C1)NC1=C(NC(=O)NC1=O)N2C[C@H](O)[C@H](O)[C@H](O)COP(=O)([O-])[O-].O=O>>CCCC[C@H](O)C1=C(CO)C(O)=CC=C1.CC1=C(C)C=C2C(=C1)/N=C1/C(=O)[N-]C(=O)N=C1N2C[C@H](O)[C@H](O)[C@H](O)COP(=O)([O-])[O-].[H]O[H].[H+]
Status: approved, chemically balanced.
Gene Ontology function: GO:0016712 oxidoreductase activity, acting on paired donors, with incorporation or reduction of molecular oxygen, reduced flavin or flavoprotein as one donor, and incorporation of one atom of oxygen
Specific form of: an organic molecule + reduced [NADPH--hemoprotein reductase] + O2 = an alcohol + oxidized [NADPH--hemoprotein reductase] + H2O + H(+) (RHEA:17149)

Enzymes curated in Swiss-Prot (1 proteins, 1 organisms):
- Penicillium roqueforti (strain FM164): anuE, Cytochrome P450 monooxygenase anuE (W6QJR1; physiological direction left-to-right; experimental; PMID:35939524)

Literature: PMID:37108913, PMID:35939524
